# DDC homodimer

Organism: Homo sapiens
Source: CORUM
Cell line: in vitro
Purification: x-ray crystallography
Reference: PMID 22143761

DOPA decarboxylase (DDC) is responsible for the synthesis of the neurotransmitters dopamine and serotonin.

Subunits (1):
- DDC (dopa decarboxylase): Aromatic-L-amino-acid decarboxylase; 2 copies

Synonyms: DOPA decarboxylase
Functions: dopamine biosynthetic process; serotonin biosynthetic process
Disease: DDC is involved in severe neurological diseases such as Parkinson disease, schizophrenia, and depression.
Drugs: Using enzyme activity experiments in rat liver homogenates, it was shown that carbidopa (MK 486) inhibits the activity of DDC (DOPA decarboxylase) (PMID: 423884).
